Occurrence, cardiac arrhythmia
Key event 1106, AOP-Wiki

Level of organisation: Organ
Organ: heart
Component: object Arrhythmias, Cardiac (D001145), action increased
Upstream events: Increased, blood potassium concentration; Increased delay in heart electrical conduction; Increased the delayed and early afterdepolarizations; Altered Cardiac Electrical Conduction
Downstream events: Increased Mortality

Part of:
- Organic anion transporter (OAT1) inhibition leading to renal failure and mortality (AOP 138, as key event)
- Cyclooxygenase 1 (COX1) inhibition leading to renal failure and mortality (AOP 177, as key event)
- unknown MIE leading to renal failure and mortality (AOP 186, as key event)
- Increased Muscarinic M2 Receptor leading to Arrhythmia (AOP 551, as adverse outcome)
- β-adrenergic receptor agonists leading to arrhythmias. (AOP 554, as adverse outcome)
- Inhibition of acetylcholinesterase (AChE) leading to arrhythmias (AOP 559, as adverse outcome)
- Inhibition of Funny current (If) leading to Arrhythmias (AOP 560, as adverse outcome)
- HCN Channel Inhibition leading to Arrhythmias (AOP 562, as adverse outcome)